# LysR family transcriptional regulator, regulator of pal gene cluster
KEGG ortholog K26290
Symbol: palR

Functional classification
- KEGG Orthology (KO) > Brite Hierarchies > Protein families: genetic information processing > Transcription factors
- Transcription factors > Prokaryotic type > Helix-turn-helix > LysR family

Cross-references
- COG: COG0583

References
- Bornke F et al. Cloning and characterization of the gene cluster for palatinose metabolism from the phytopathogenic bacterium Erwinia rhapontici. J Bacteriol 183:2425-30 (2001) doi:10.1128/JB.183.8.2425-2430.2001
